Organism: Bacillus subtilis 168
Source: SubtiWiki functional category

Genes and their functions (part 2 of 2):
- epsM (BSU_34240): Biofilm formation, biosynthesis of UDP-N,N’-diacetylbacillosamine (with epsC and epsN)
   product: UDP-2,4,6-trideoxy-2-acetamido-4-amino glucose acetyltransferase
   reaction: UDP-2,4,6-trideoxy-2-acetamido-4-amino glucose + acetyl-CoA => UDP-2,4,6-trideoxy-2,4-diacetamido glucose (UDP-N,N'-diacetylbacillosamine) + CoA [PMID 30314705]
   cofactors: coenzyme A [PMID 30314705]
- epsN (BSU_34230): Biofilm formation, biosynthesis of UDP-N,N’-diacetylbacillosamine (with epsC and epsM)
   product: UDP-2,6-dideoxy 2-acetamido 4-keto glucose aminotransferase
   reaction: UDP-2,6-dideoxy 2-acetamido 4-keto glucose + glutamate => UDP-2,6-dideoxy 2-acetamido 4-amino glucose + 2-oxoglutarate [PMID 29982582]
   cofactors: pyridoxal phosphate [PMID 29982582]
- epsO (BSU_34220): biofilm formation
- galE (BSU_38860): galactose utilization
   product: UDP glucose 4-epimerase
   EC: 5.1.3.2
   reaction: UDP-α-D-galactose => UDP-α-D-glucose (according to UniProt)
- sipW (BSU_24630): biofilm formation
   product: signal peptidase I
   reaction: important for biofilm formation on a solid surface, but not required at an air-liquid interface [PMID 22328672]; Cleavage of hydrophobic, N-terminal signal or leader sequences from tasA and tapA [PMID 10049401, 10559173]
   localization: membrane [PMID 22328672]
- tapA (BSU_24640): biofilm formation
   product: primer for tasA oligomerization
   reaction: binds tasA to initiate tasA oligomerization [PMID 37068239]
   localization: attached to the cell surface (on the outside of the cell), associated with peptidoglycan [PMID 21477127]; secretion requires sipW [PMID 10559173]
- tasA (BSU_24620): biofilm formation
   product: major component of biofilm matrix
   reaction: forms amyloid fibers that bind cells together in the biofilm [PMID 20080671]
   localization: extracellular (signal peptide) [PMID 18957862], secretion requires sipW [PMID 10049401]
- bslA (BSU_31080): biofilm formation, control of entry into sporulation via the phosphorelay
   product: biofilm surface layer, inhibitor of kinA autophosphorylation
   reaction: inhibits kinA autophophorylation [PMID 23335417]; contributes to the surface stiffness and increases the surface roughness of NCIB 3610 bioflms [PMID 26873313]
   localization: extracellular (signal peptide) [PMID 18957862]; biofilm matrix in an extracellular polysaccharide-dependent manner [PMID 22571672]; forms a layer on the biofilm surface [PMID 22571672]
- degQ (BSU_31720): regulation of exoenzyme synthesis
   product: pleiotropic regulator
   reaction: stimulates autophosphorylation of degS [PMID 21965392]
- degU (BSU_35490): regulation of degradative enzymes, genetic competence, and other adaptive responses
   product: two-component response regulator
   reaction: transcription activator and repressor (see DegU regulon); DegU-P represses expression of the fla/che operon (flgB-flgC-fliE-fliF-fliG-fliH-fliI-fliJ-ylxF-fliK-flgD-flgE-fliL-fliM-fliY-cheY-fliO-fliP-fliQ-fliR-flhB-flhA-flhF-flhG-cheB-cheA-cheW-cheC-cheD-sigD-swrB) in the absence of swrAA/2, and switches to an activator of the operon in the presence of swrAA/2 [PMID 24386445]
   effectors: DNA-binding activity of DegU is inhibited by rapG [PMID 12950930]; transcription activation of the fla/che promoter by degU-P is facilitated by interaction with swrA [PMID 38141873]; degU-P is degraded by clpC-clpP [PMID 20070525]
   modification: phosphorylated by degS on Asp-56 [PMID 1901568], this modulates DNA-binding activity; phosphorylation by degS occurs in response to inhibition of flagellar rotation [PMID 28800172, 23888912]
   localization: cytoplasm (according to Swiss-Prot)
- ftsH (BSU_00690): cell division, sporulation initiation
   product: ATP-dependent metalloprotease
   reaction: degrades spo0E and spo0M, resulting in reduced sporulation frequency in a ftsH mutant [PMID 22142536]; ftsH is involved in the degradation of ezrA [PMID 24222488]; degrades spoIIE [PMID 26465112]
   effectors: protease activity is controlled by the interaction with the flottilins floA and floT [PMID 24222488]
   localization: cell membrane [PMID 18763711]; preferentially at the division septum [PMID 22882210]; forms some foci in the membrane [PMID 22882210]
- kinC (BSU_14490): initiation of sporulation
   product: two-component sensor kinase
   reaction: autophosphorylation, phosphorylation and dephosphorylation of spo0F as part of the phosphorelay [PMID 35012345]; direct phosphorylation of spo0A [PMID 19114652]; mainly active in the younger, outer regions of a colony (with kinD) [PMID 21097618]; phosphorylates spo0A in response to the presence of surfactin [PMID 22882210], this has been refuted [PMID 25701730]; required for initiation of sliding together with kinB [PMID 26152584]
   effectors: activity is triggered by potassium leakage [PMID 19114652], this has been refuted [PMID 25701730]; activity is triggered by polyisoprenoid lipids formed by yisP [PMID 20713508]; activity is stimulated by the interaction with floT [PMID 26297017]
   modification: autophosphorylation on a His residue
   localization: cell membrane (Heterogeneous) [PMID 16479537]; co-localizes with floT in discrete foci in the membrane [PMID 20713508]; the localization of kinC in membrane microdomains depends on floA and floT [PMID 22882210], this has been refuted [PMID 25701730]
- kinD (BSU_13660): initiation of sporulation
   product: two-component sensor kinase
   reaction: autophosphorylation, phosphorylation of spo0F, regulates the onset of sporulation by inhibiting the activity of spo0A until matrix, or a component therein, is sensed PubMed; dual role as a phosphatase or a kinase, activity is linked to the presence of extracellular matrix in the biofilms [PMID 20689749]; mainly active in the younger, outer regions of a colony (with kinC) [PMID 21097618]; ATP + protein L-histidine => ADP + protein N-phospho-L-histidine (according to UniProt)
   effectors: activity is stimulated by direct or indirect interaction with med [PMID 21622736]; may respond to the presence of extracellular glycerol bioRxiv; L-malate seems to trigger KinD activity [PMID 22716461], but this effect may be indirect due to the excretion of pyruvate that directly binds the extracytoplasmic sensing domain of KinD [PMID 23436677]; kinase activity is triggered and phosphatase activity is decreased by increased osmotic pressure [PMID 22882172]; activity is triggered in the presence of glycerol + manganese [PMID 23564171]
   modification: autophosphorylation on a His residue
   localization: cell membrane (according to UniProt)
- mstX (BSU_31321): unknown
   product: MISTIC
   localization: integral membrane protein that folds autonomously into the membrane, bypassing the cellular translocon machinery [PMID 15731457]
- ptkA (BSU_36250): protein phosphorylation
   product: protein tyrosine kinase
   reaction: ATP + L-tyrosyl-[protein] => ADP + H+ + O-phospho-L-tyrosyl-[protein] (according to UniProt); autophosphorylation, phosphorylation of ugd, tuaD, ssbB, ssbB
   cofactors: ATP
   effectors: tkmA - transmembrane modulator, activates PtkA autophosphorylation and substrate phosphorylation [PMID 12970183]; the mutually exclusive interactions of PtsA with the modulator proteins tkmA, salA, and probably minD direct the kinase to different substrates [PMID 27725816]; activity is inhibited by defA during oxidative stress [PMID 388573888]
   modification: autophosphorylation at residues Y225, Y227 and Y228 (primary site) [PMID 20509597], dephosphorylated by ptpZ [PMID 15866923]
- ptpZ (BSU_36240): protein tyrosine dephosphorylation
   product: phosphotyrosine protein phosphatase, antagonist to ptkA
   EC: 3.1.3.48
   reaction: H2O + O-phospho-L-tyrosyl-[protein] => L-tyrosyl-[protein] + phosphate (according to UniProt); dephosphorylation of ugd, tuaD and ptkA [PMID 15866923]
- sinI (BSU_24600): control of biofilm formation
   product: antagonist of sinR
- sinR (BSU_24610): control of biofilm formation
   product: transcriptional regulator (Xre family)
   reaction: transcription regulator of biofilm genes, acts as a true repressor of the tapA-sipW-tasA operon and as an anti-activator (prevents binding of the activator protein remA) of the epsA-epsB-epsC-epsD-epsE-epsF-epsG-epsH-epsI-epsJ-epsK-epsL-epsM-epsN-epsO operon [PMID 23646920]
   effectors: sinI and slrA are antagonists to sinR [PMID 19788541]; slrR is an antagonist of sinR, but also acts as cofactor for sinR resulting in binding to sites within the fliE and fliI open reading frames and to premature stopp of transcription elongation [PMID 39869797, 20351052]
- slrA (BSU_38229): control of motility and biofilm formation
   product: antagonist of sinR and slrR
   reaction: binding of sinR resulting in induction of sinR-repressed genes and operons [PMID 19788541]
   effectors: slrR inhibits activity of slrA (i. e. binding to sinR) [PMID 19788541]
- slrR (BSU_34380): regulation of initiation of biofilm formation and of autolysis
   product: transcriptional regulator (Xre family), slrA antagonist
   reaction: slrR binds to and inhibits the activity of slrA, slrA indirectly stimulates the synthesis of slrR by interacting with sinR; slrR can bind to sinR and sinR directly represses the transcription of slrR; slrR indirectly derepresses its own gene. The heterocomplex of slrR-sinR binds within the fliE and fliI open reading frames to prevent transcription elongation [PMID 40187681, 19788541, 20923420, 20351052]; repression of transcription of  lytA-lytB-lytC and lytF [PMID 20351052]; autocleavage [PMID 20923420]
   effectors: interaction with sinR triggers binding of SlrR to the promoters of lytA-lytB-lytC and lytF, resulting in their repression [PMID 20351052]
   modification: subject to self-cleavage via a LexA-like autopeptidase, this involves clpC and requires degU [PMID 26819068, 20923420]
- spo0A (BSU_24220): initiation of sporulation
   product: phosphorelay response regulator
   reaction: activation of gene expression at the onset of sporulation (Spo0A regulon); coordination between DNA replication and initiation of sporulation by binding to sites close to the oriC (this limits re-initiation of replication) [PMID 23301687]; required for biofilm formation [PMID 11886552]; required for sliding [PMID 26152584]
   effectors: the phosphorylation state affects DNA binding activity; interaction with mecA inhibits the transcriptional activity of spo0AP [PMID 21435029]; transcription activation by spo0A-P is inhibited by interaction with mecA (in complex with clpC) [PMID 29446505]
   modification: receives phosphorylation from spo0B, dephosphorylation by spo0E, direct phosphorylation by kinC upon potassium leakage [PMID 19114652]; phosphorylation is enhanced in a rho mutant [PMID 28723971]
- tkmA (BSU_36260): control of protein tyrosine phosphorylation
   product: modulator of ptkA activity
   reaction: transmembrane activation of ptkA protein tyrosine kinase activity
   localization: cell membrane (according to UniProt)
- veg (BSU_00440): control of biofilm formation
   product: negative effector of sinR activity
   reaction: overexpression of veg induces expression of the tapA-sipW-tasA operon [PMID 23378512]; veg may inhibit the slrR-sinR interaction [PMID 23378512]
   localization: cytoplasm [PMID 12761295]
- ymdB (BSU_16970): control of bistable gene expression
   product: phosphodiesterase
   reaction: phosphodiesterase activity toward 2',3'-cAMP [PMID 24163345]; nucleoside 2',3'-cyclic phosphate + H2O => nucleoside 3'-phosphate + H+ (according to UniProt)
- yugO (BSU_31322): potassium exporter
   product: potassium channel protein
   localization: inner spore membrane [PMID 26731423]
- ampS (BSU_14450): required for biofilm formation
   product: aminopeptidase
- dhbA (BSU_32000): biosynthesis of the siderophore bacillibactin
   product: 2,3-dihydro-2,3-dihydroxybenzoate dehydrogenase
   EC: 1.3.1.28
   reaction: (2S,3S)-2,3-dihydroxy-2,3-dihydrobenzoate + NAD+ => 2,3-dihydroxybenzoate + H+ + NADH (according to UniProt)
   localization: cytoplasm (according to Swiss-Prot)
- dhbB (BSU_31970): biosynthesis of the siderophore bacillibactin
   product: isochorismatase
   EC: 3.3.2.1
   reaction: Isochorismate + H2O => 2,3-dihydroxy-2,3-dihydrobenzoate + pyruvate (according to UniProt)
- dhbC (BSU_31990): biosynthesis of the siderophore bacillibactin
   product: isochorismate synthase
   EC: 5.4.4.2
   reaction: Chorismate => isochorismate (according to UniProt)
   modification: phosphorylation on Ser-271 [PMID 17218307]
- floT (BSU_31010): control of membrane fluidity
   product: membrane-associated scaffold protein
   reaction: sigW-dependent expression of fabF and the yuaF-floT-yuaI operon result in reduced membrane fluidity [PMID 21542858, 22178969]; recruits yuaF to focal assemblies  [PMID 22753055]; controls protease activity of ftsH [PMID 24222488]
   localization: membrane associated [PMID 18763711]; co-localizes with floA and kinC in discrete foci membrane [PMID 20713508]; forms discrete focal structures in the cytoplasma membrane [PMID 22753055]; 6 foci floT of are detected in strain 3610 [PMID 25909364]
- gpsA (BSU_22830): biosynthesis of phospholipids
   product: glycerol-3-phosphate dehydrogenase (NAD)
   EC: 1.1.1.94
   reaction: NAD+ + sn-glycerol 3-phosphate => dihydroxyacetone phosphate + H+ + NADH (according to UniProt); NADP+ + sn-glycerol 3-phosphate => dihydroxyacetone phosphate + H+ + NADPH (according to UniProt)
   localization: cytoplasm [PMID 15743965]
- luxS (BSU_30670): methionine salvage
   product: S-ribosylhomocysteine lyase
   EC: 4.4.1.21
   reaction: S-(5-deoxy-D-ribos-5-yl)-L-homocysteine => (S)-4,5-dihydroxypentane-2,3-dione + L-homocysteine (according to UniProt)
   effectors: subject to feedback inhibition [PMID 19258532]
- menH (BSU_22750): biosynthesis of menaquinone
   product: menaquinone biosynthesis methyltransferase
   EC: 2.1.1.163
   reaction: 2-demethylmenaquinol + S-adenosyl-L-methionine => menaquinol + H+ + S-adenosyl-L-homocysteine (according to UniProt)
- remA (BSU_15670): control of biofilm formation
   product: regulator of the extracellular matrix genes
   reaction: binds opuAA, tapA, and epsA promoter regions (upstream of the actual promoter) to activate transcription [PMID 23646920]; binds DNA with high co-operativity due to low conserrvation of binding sites [PMID 23646920]
- remB (BSU_00050): regulation of biofilm formation
   product: regulator of the extracellular matrix
- ricA (BSU_17020): control of RNase Y activity, see Targets of the Y complex
   product: subunit of the regulatory iron-sulfur containing ricA-ricF-ricT complex
   reaction: the ricA-ricF-ricT complex acts as specificity factor for RNase Y-dependent processing of polycistronic mRNAs, see Targets of the Y complex [PMID 29794222]; the ricA-ricF-ricT complex stimulates spo0A phosphorylation in the phosphorelay [PMID 27501195]
   cofactors: one 4Fe-4S cluster (contributes to the co-ordination of the cluster (with ricF and ricT)) [PMID 31530674]
   localization: cytoplasm [PMID 35326384, 27501195]
- ricF (BSU_14990): control of RNase Y activity, see Targets of the Y complex
   product: subunit of the regulatory iron-sulfur containing ricA-ricF-ricT complex
   reaction: the ricA-ricF-ricT complex acts as specificity factor for RNase Y-dependent processing of polycistronic mRNAs, see Targets of the Y complex [PMID 29794222]; the ricA-ricF-ricT complex stimulates spo0A phosphorylation in the phosphorelay [PMID 27501195]
   cofactors: one 4Fe-4S cluster (contributes to the co-ordination of the cluster (with ricA and ricT)) [PMID 31530674]
   localization: cytoplasm [PMID 35326384, 27501195]
- rny (BSU_16960): RNA processing and degradation
   product: RNase Y
   EC: 3.1.4.16
   reaction: processing, maturation and degradation of mRNAs, see RNase Y targets; RNase Y cleaves S-box mgtE riboswitch RNAs in vivo and in vitro [PMID 19779461]; preference for 5' monophosphorylated substrate in vitro [PMID 19779461]; endonucleolytic cleavage [PMID 19779461]; required for the processing of the gapA operon mRNA [PMID 19193632]; cleavage activity appears sensitive to downstream secondary structure [PMID 19779461]; RNase Y initiates the degradation of rpsO mRNA [PMID 20418391]; RNase Y is responsible for the degradation of 23S rRNA, 16S rRNA, and mRNAs in aging spores [PMID 22209493]; RNase Y cleaves the leader of the cwlO mRNA at a stem-loop structure [PMID 24163346]; 3' end maturation of RNase P RNA and scRNA [PMID 25402410]
   cofactors: requires Mg2+, which can be replaced by Zn2+ or Mn2+ ions, [PMID 19779461]
   effectors: appears sensitive to downstream secondary structure [PMID 19779461]; interaction of RNase Y with the complex of ricA-ricF-ricT stimulates the degradation and maturation of several polycistronic mRNAs [PMID 29794222, 26434553]; interaction of RNase Y with the complex of eno and SR7P stimulates the degradation and maturation of several target RNAs [PMID 32752915]
   localization: cell membrane, single-pass membrane protein [PMID 18763711, 17005971, 19820159, 27708634, 32071272, 34417617]; forms foci at the site of septation [PMID 23060960]
- rqcH (BSU_15640): rescue of stalled ribosomes
   product: ribosome-associated protein quality control factor
   reaction: senses stalled translation intermediates and recruits tRNAAla(UGC) to modify nascent-chain C termini with a polyalanine degron for degradation [PMID 39026760, 34255840, 33259811]
- sdhC (BSU_28450): TCA cycle
   product: succinate dehydrogenase (cytochrome b558 subunit)
   cofactors: 2 protoheme IX molecules (heme bH and heme b558) [PMID 40053489, 1324713]
   effectors: Inhibited by 2-(n-Heptyl)-4-hydroxy-quinoline N-oxide [PMID 3910107]; Activated by Cytochrome b558 [PMID 6799760]
   localization: membrane protein [PMID 18763711]
- sfp/1 (BSU_03569): phosphopantetheinylates a serine residue in each of the seven peptidyl carrier protein domains of the first three subunits of surfactin synthetase (SrfAA-SrfAB-SrfAC) and AcpK
   product: 4-phosphopantetheinyl transferase
   reaction: CoA + apo-[peptidyl-carrier protein] = adenosine 3',5'-bisphosphate + holo-[peptidyl-carrier protein] (according to Swiss-Prot)
- sfp/2 (BSU_03570): phosphopantetheinylates a serine residue in each of the seven peptidyl carrier protein domains of the first three subunits of surfactin synthetase (SrfAA-SrfAB-SrfAC) and AcpK
   product: 4-phosphopantetheinyl transferase
   reaction: CoA + apo-[peptidyl-carrier protein] = adenosine 3',5'-bisphosphate + holo-[peptidyl-carrier protein] (according to Swiss-Prot)
- speA (BSU_14630): spermidine, polyamine biosynthesis
   product: arginine decarboxylase
   EC: 4.1.1.19
   reaction: H+ + L-arginine => agmatine + CO2 (according to UniProt)
   cofactors: PLP (according to UniProt)
   localization: cytoplasm (according to Swiss-Prot)
- speD (BSU_29010): spermidine, polyamine biosynthesis
   product: S-adenosylmethionine decarboxylase
   EC: 4.1.1.50
   reaction: H+ + S-adenosyl-L-methionine => CO2 + S-adenosyl-L-methioninamine (according to UniProt)
- swrA (BSU_35230): control of degU activity
   product: swarming motility protein
   reaction: interacts with the N-terminal domain of degU to control the activity of degU [PMID 22496484]
   localization: cytoplasm (according to Swiss-Prot)
- swrAA/2 (BSU_35239): essential for swarming differentiation on solid surfaces
   product: swarming motility protein
- yisP (BSU_10810): control of kinC activity
   product: farnesyl diphosphate phosphatase
   reaction: farnesyl diphosphate -→ farnesol [PMID 25308276]
   cofactors: NADH [PMID 20713508]
- yvcA (BSU_34850): complex colony development
   product: lipoprotein
   localization: cell membrane (according to UniProt)
- ywcC: control of slrA expression
- yxaB (BSU_40030): biofilm formation, survival of salt and ethanol stress
   product: putative exopolysaccaride synthase
- cheA (BSU_16430): chemotactic signal modulator
   product: two-component sensor kinase
   reaction: autophosphorylation, phosphorylation of cheY and cheB [PMID 11553614]; ATP + protein L-histidine => ADP + protein N-phospho-L-histidine (according to UniProt)
   effectors: phosphorylation of cheA is stimulated by interaction with the complex of deaminated mcpC-cheD [PMID 22931217]; the kinase activity of cheA is activated by chemoreceptors bound to cheD [PMID 23226535]
   modification: autophosphorylation on a His residue
   localization: membrane (according to UniProt); localizes to the cell poles [PMID 21098025]
- cheD (BSU_16460): motility and chemotaxis
   product: protein deaminase, cheC activity modulator
   EC: 3.5.1.44
   reaction: binds chemoreceptors and increases their ability to activate the kinase activity of cheA [PMID 23226535]; H2O + L-glutaminyl-[protein] => L-glutamyl-[protein] + NH4+ (according to UniProt); deaminates Gln-586, Gln-593, and Gln594 in mcpA [PMID 22931217]; deaminates Gln-609 in mcpC [PMID 22931217]
- cheV (BSU_14010): control of CheA activity
   product: CheA modulator
   modification: the C-terminal two-component receiver domain is phosphorylated on a Asp residue by cheA [PMID 11553614]
   localization: forms lateral clusters (phosphorylated form), but in the presence of high asparagine concentration (non-phosphorylated form) there is a reversible re-localization to the poles of the cell [PMID 21098025]
- cheY (BSU_16330): modulation of flagellar switch bias
   product: two-component response regulator
   modification: phosphorylated by cheA on an Asp residue; dephosphorylated by cheC [PMID 23226535]
   localization: cytoplasm (according to UniProt)
- flgE (BSU_16290): movement and chemotaxis
   product: flagellar hook protein
   reaction: part of the flagellar rod-hook (in fliE-flgB-flgC-flhO-flhP-flgE out, connection to hag) [PMID 39211283]
   localization: bacterial flagellum basal body (according to UniProt); extracellular (no signal peptide) [PMID 18957862]; membrane associated [PMID 18763711]
- fliF (BSU_16210): movement and chemotaxis
   product: flagellar basal-body M-ring protein
   reaction: required for correct localization of fliM [PMID 23190039]
   localization: cell membrane [PMID 18763711]
- hag (BSU_35360): motility and chemotaxis
   product: flagellin protein
   localization: extracellular (no signal peptide), major component of the secretome [PMID 18957862]; membrane [PMID 18763711]
- hemAT (BSU_10380): movement towards oxygen
   product: haem-based aerotactic transducer
   reaction: required for full expression of the phoD-tatAD-tatCD operon [PMID 23180473]; responsible for attractant response towards phenol and other aromatics at low (micromolar) concentrations [PMID 35007157]
   cofactors: heme
   localization: forms clusters at the cell poles [PMID 21515776]; homogeneous cytoplasmic distribution in chain-forming cells during the logarithmic phase [PMID 23180473]; polar foci in individual cells at later growth stages [PMID 23180473]
- motA (BSU_13690): Motility and chemotaxis
   product: flagellar stator subunit
   effectors: the interaction with motI inhibits motA activity [PMID 22821967]
   localization: anchored to the cell wall, extending through the cell membrane [PMID 29196522]
- sigD (BSU_16470): regulation of flagella, motility, chemotaxis and autolysis
   product: RNA polymerase sigma factor SigD
   effectors: interaction with flgM inhibits SigD activity [PMID 10207036]

This is the category Biofilm formation (part 2 of 2)
